Organism: Homo sapiens

Complexes listed under this subunit:
1. [this subunit] x6 [PDB; PDB:2fw2]

Subunit: CDY2A